Causal activity model. Organism: Danio rerio.

1. activity of cyp11a1.2 [PMID 31693487]
   is causally upstream of or within positive regulation of steroid hormone biosynthetic process [PMID 31693487]
2. activity of cyp11a1.2 [PMID 31693487]
   is causally upstream of or within spermatogenesis [PMID 31693487]

Gene products: cyp11a1.2

Model: Positive regulation of steroid hormone biosynthetic process enabled by cyp11a2 Drer